Model of how the nuclear transport factor 2 and Ran may function in the import of the EcR-B1 in the 20E signal transduction pathway
Function of nuclear transport factor 2 and Ran in the 20E signal transduction pathway in the cotton bollworm, Helicoverpa armigera. Hong-Juan He, et al. BMC Cell Biol. 2010;11:1-1. PMC2830935, Figure 9

Model of how the nuclear transport factor 2 and Ran may function in the import of the EcR-B1 in the 20E signal transduction pathway. 1, the EcR-B1 transport through the NPC by binding with the importinα1 and importinβ and goes into the nucleoplasm; 2, in the nucleoplasm, 20E binds with EcR-B1 and formed trimeric complex with USP to regulate the transcriptions of genes. In the cytoplasm, NTF2 binds with RanGDP and transports RanGDP into the nucleoplasm, where RanGDP is converted into RanGTP by RCC1; RanGTP then is transported back into the cytoplasm by importinβ and hydrolyzed to RanGDP by RanGAP []; this process results in the energy gradient for the transport of EcR-B1 and the accumulation of EcR-B1 in the nucleus. NPC: nuclear pore complex; RCC1: Ran nucleotide exchange factor; RanGAP: Ran GTPase-activating protein. EcRE: ecdysone response elements.
